transcriptional regulator of PTS gene
KEGG ortholog K15545
Symbol: mlc

Functional classification:
- KEGG Orthology (KO) > Brite Hierarchies > Protein families: genetic information processing > Transcription factors
- Transcription factors > Prokaryotic type > Other transcription factors > Others

Genes in model organisms:
- Escherichia coli K-12 MG1655: mlc

Cross-references:
- COG: COG1940

References:
- Hosono K et al. Decreasing accumulation of acetate in a rich medium by Escherichia coli on introduction of genes on a multicopy plasmid. Biosci Biotechnol Biochem 59:256-61 (1995) PMID:7766024
